BDKRB2 (Homo sapiens): relations recorded in Comparative Toxicogenomics Database
This database curates links between chemicals and genes. Its gene-to-gene pairs are inferred by rule, often only because both genes are linked to the same chemical, so the cited papers may not show a direct effect.

BDKRB2 catalyses a step that precedes the step catalysed by PTH [PMID 15363968, 15891005, 17571167]; VDR [PMID 15363968, 15883634, 16048257, 17571167].
BDKRB2 changes the state of ALG2 [PMID 15363968, 17571167, 18054572, 18997320]; ALOX5 [PMID 7577949, 15363968, 17571167, 18054572]; ALPP [PMID 15363968, 16815919, 17571167, 18054572]; ANXA5 [PMID 11578147, 15363968, 16076491, 17571167, 18054572]; AOC1 [PMID 12072962, 15363968, 17571167, 18054572]; BID [PMID 15363968, 17571167, 18054572, 19284563]; CALM1 [PMID 15363968, 15381065, 15628869, 17571167, 18054572]; CAPN1 [PMID 15363968, 17571167, 18054572, 31398423]; CASR [PMID 15363968, 17571167, 18054572]; CDK5R1 [PMID 15363968, 17571167, 18054572, 18242949]; CP [PMID 15363968, 17242517, 17571167, 18054572]; F8 [PMID 11513607, 15363968, 17571167, 18054572]; GABBR1 [PMID 15363968, 15627515, 17571167, 18054572]; GABBR2 [PMID 15363968, 15627515, 17571167, 18054572]; GAST [PMID 9277405, 15363968, 17571167, 18054572]; IL1B [PMID 15363968, 17571167, 18054572, 21320518]; IL2 [PMID 15363968, 17571167, 18054572, 21320518]; ITGB1BP2 [PMID 15363968, 17571167, 18054572, 23184943]; ITIH1 [PMID 15363968, 16768462, 17571167, 18054572]; ITIH2 [PMID 15363968, 16768462, 17571167, 18054572]; MARCO [PMID 15363968, 17571167, 18054572, 18836211]; MGP [PMID 15363968, 17571167, 18054572, 18369157]; MMP2 [PMID 15363968, 17571167, 18054572, 22314268]; MMP9 [PMID 15363968, 17571167, 18054572, 22314268]; OCLN [PMID 11054866, 15363968, 17571167, 18054572].
BDKRB2 changes the state of PCDH19 [PMID 15363968, 17571167, 18054572, 18469813]; PRL [PMID 6197504, 15363968, 17571167, 18054572]; PRLR [PMID 6197504, 15363968, 17571167, 18054572]; PTK2 [PMID 10640419, 11054866, 15363968, 17571167, 18054572, 29803841]; RYR1 [PMID 15363968, 15381065, 15628869, 17571167, 18054572]; S100A13 [PMID 15363968, 16766622, 17571167, 18054572]; S100A2 [PMID 15363968, 17239974, 17571167, 18054572]; S100A8 [PMID 15363968, 17050004, 17571167, 18054572]; S100A9 [PMID 15363968, 17050004, 17571167, 18054572]; SOD1 [PMID 15363968, 17571167, 18054572]; SUGT1 [PMID 15363968, 17571167, 18054572, 23184943]; TJP1 [PMID 11054866, 15363968, 17571167, 18054572]; TNFAIP6 [PMID 15363968, 16768462, 17571167, 18054572]; TNNC1 [PMID 15363968, 17571167, 18054572, 18212018]; UMOD [PMID 15363968, 17571167, 18054572, 35263610]; WNT5A [PMID 15363968, 17571167, 18054572, 24658506].
BDKRB2 controls production of Ca ++ [PMID 18054572].
BDKRB2 has its expression controlled by NOG [PMID 27188386]; TP53 [PMID 10748162, 15016801].
BDKRB2 is affected by 15-acetyldeoxynivalenol [PMID 23792671]; 17beta-estradiol [PMID 19619570]; 2,3,7,8-tetrachlorodibenzodioxine [PMID 11489354, 19619570, 22298810, 32109520]; 5-fluorouracil; 8-Br-cAMP [PMID 20147733]; Anatibant [PMID 15140628]; CGP 52608 [PMID 28238834]; Delta(9)-tetrahydrocannabinol [PMID 29691375]; N(alpha)-methyl-L-tryptophan [PMID 31054353]; N-Nitrosopyrrolidine [PMID 32234424]; N-methyl-4-phenylpyridinium [PMID 24810058]; O-methyleugenol [PMID 32234424]; Resveratrol [PMID 18089832, 23557933]; S-(1,2-dichlorovinyl)-L-cysteine [PMID 35811015]; aflatoxin B1 [PMID 30157460]; all-trans-retinoic acid [PMID 23724009, 23830798]; aristolochic acid A [PMID 33212167]; benzo[a]pyrene [PMID 27901495, 30157460, 32234424, 34015484]; cisplatin [PMID 27392435]; copper(II) sulfate [PMID 19549813]; diallyl trisulfide [PMID 34995734]; dorsomorphin [PMID 27188386]; doxorubicin [PMID 29803840]; fonofos [PMID 22847954]; formaldehyde [PMID 20655997].
BDKRB2 is affected by icatibant [PMID 11104833, 15140628]; lipopolysaccharide [PMID 25613284, 35811015]; nickel atom [PMID 25583101]; paracetamol [PMID 29067470, 33387578]; parathion [PMID 22847954]; phenobarbital [PMID 19159669]; rotenone [PMID 29955902]; silicon dioxide [PMID 25895662]; sodium arsenite [PMID 34032870]; sulforaphane [PMID 31838189]; terbufos [PMID 22847954]; triclosan [PMID 30510588]; valproic acid [PMID 24383497, 26272509, 27188386, 29154799].
BDKRB2 is in a complex with KNG1; RORA.